A compound

## Properties
Formula: C5H9NO3
Exact mass: 131.0582
Mol weight: 131.13

## Reactions
2 this compound <=> Porphobilinogen + 2 H2O (R00036, EC 4.2.1.24)
Succinyl-CoA + Glycine <=> this compound + CoA + CO2 (R00830, EC 2.3.1.37)
this compound + Pyruvate <=> 4,5-Dioxopentanoate + L-Alanine (R02271, EC 2.6.1.43)
this compound <=> (S)-4-Amino-5-oxopentanoate (R02272, EC 5.4.3.8)

## Pathways
Glycine, serine and threonine metabolism (map00260)
Porphyrin metabolism (map00860)
Biosynthesis of plant secondary metabolites (map01060)
Metabolic pathways (map01100)
Biosynthesis of secondary metabolites (map01110)
Microbial metabolism in diverse environments (map01120)
Biosynthesis of cofactors (map01240)
ABC transporters (map02010)

## Modules
Heme biosynthesis, plants and bacteria, glutamate => heme (M00121)
Siroheme biosynthesis, glutamyl-tRNA => siroheme (M00846)
Heme biosynthesis, animals and fungi, glycine => heme (M00868)
Heme biosynthesis, bacteria, glutamyl-tRNA => coproporphyrin III => heme (M00926)

## Classification
Lipids > FA  Fatty acyls > FA01 Fatty Acids and Conjugates > FA0110 Amino fatty acids

This compound is 5-Aminolevulinate.
KEGG compound C00430
Also called: 5-Amino-4-oxopentanoate; 5-Amino-4-oxovaleric acid; 5-Amino-4-oxopentanoic acid

## Comment
Same as: D07567

## Cross-references
CAS: 106-60-5
PubChem: 3719
ChEBI: 17549
LIPIDMAPS: LMFA01100055
KNApSAcK: C00007378
PDB-CCD: FVT[PDBj]
J-GLOBAL: J38.537I
